how does salmonella hijack a cell
Signed pathway graph from BioCarta. Organism: Homo sapiens.
Genes (4): CDC42, RAC1, WASF1, WASL

- GTP activates or gives rise to (+) GDP; RAC1
- SopE activates or gives rise to (+) CDC42; SopE; RAC1
- SptP activates or gives rise to (+) SptP
- SptP inhibits (-) CDC42; RAC1
- RAC1 activates or gives rise to (+) WASL; WASF1; GDP
- WASF1 activates or gives rise to (+) ARP2/3
- SipA activates or gives rise to (+) SipA
- SipA promotes (+) lamellipodium assembly (process)
- SipC activates or gives rise to (+) SipC
- SipC promotes (+) lamellipodium assembly (process)
- SopB activates or gives rise to (+) SopB; PIP2
- PIP2 activates or gives rise to (+) CDC42
- CDC42 activates or gives rise to (+) WASL
- WASL activates or gives rise to (+) ARP2/3
- ARP2/3 promotes (+) lamellipodium assembly (process)
- lamellipodium assembly activates or gives rise to (+) salmonella
- SipB activates or gives rise to (+) SipB